Relations of Homo sapiens MIR4274 in Comparative Toxicogenomics Database, through Pathway Commons

MIR4274 is affected by sodium fluoride [PMID 26339601].